Pathway figure: Ferroptosis: A New Development Trend in Periodontitis
Paper: Ferroptosis: A New Development Trend in Periodontitis. Kexiao Chen, et al. Cells. 2022 Nov;11(21):3349. PMC9654795, F1
Candidate Homo sapiens genes, from OCR of the figure and alias matching: NCOA4, SLC3A2, GPX4, SLC7A11, GLS2, SMAD3, LOX, LPCAT3, PTGS2, NF2, ACSL4

Caption: The related mechanism of ferroptosis and periodontitis. Glutamate acid and cystine are exchanged in a ratio of 1:1 inside and outside cells, and cystine is reduced to participate in GSH synthesis, activate GPX4, and inhibit ROS production. When VDAC was opened, NADPH production increased, which provided reduced hydrogen for GSH formation but increased ROS production. Tf combines with Tfr and merges into cells, and is introduced into the cytoplasm by DMT1, and exists in two forms of ferritin and free iron. Ferritin autophagy occurs through NCOA4, which increases the content of free iron, causes Fenton reaction and increases ROS. Under oxidative stress, NRF2 initiates the expression of GPX4, HO-1 and ferritin heavy chain, but at the same time, HO-1 can decompose heme to produce ferrous iron. P53 not only inhibits the expression of SLC7A11 but can also target PTGS2, promote prostaglandin synthesis, and damage periodontium. Glutamate was prepared by hydrolysis of glutamine catalyzed by GLS2. LOX promotes the formation of lipid peroxidation in cells. MAPK pathway and hippo pathway promote each other, NF2 activates hippo, activates LATS1/2, phosphorylates YAP and inhibits the expression of downstream ACSL4. In periodontitis, inflammatory factors IL-6, IL-8 and TNF-α can promote the deposition of unsaturated fatty acids, which are acylated by AcSL4, integrated to cell membrane by LPCAT3, and become an important substance of iron death after being oxidized by LOX. TGF-β1 during periodontal bone formation can inhibit the expression of SLC7A11 through Smad3. Abbreviations—Tf, transferrin; TFR, transferrin receptor; DMT1, divalent metal ion transporter 1; NCOA4, nuclear receptor coactivator 4; OH-1, heme oxygenase-1; NRF2, nuclear factor erythroid 2-related factor 2; GSH, glutathione; GPX4, glutathione peroxidase 4; ROS, reactive oxygen species; NADPH, nicotinamide adenine dinucleotide phosphate; VDAC, voltage-dependent anion channel; TGF-β1, transforming growth factor-β 1; PG, prostaglandin; PTGS2, prostaglandin-endoperoxide synthase 2; LOX, lipoxygenase; LPCAT3, phospholipid choline acyltransferase 3; AA(PUFAs), arachidonic acid (Polyunsaturated fatty acids); AA-CoA, arachidonic acid-coenzyme A; ACSL4, acyl-Coa synthase long-chain family member 4; NF2, neurofibromatosis 2; YAP, Yes-associated protein; MAPK, mitogen-activated protein kinase; TNF-α, tumor Necrosis Factor-α; IL, interleukin; Smad3, Small mothers against decapentaplegic.
